Tipiracil hydrochloride (JAN/USAN)
KEGG drug D10467

## Properties
Formula: C9H11ClN4O2. HCl
Exact mass: 278.0337
Mol weight: 279.12

## Efficacy
Antineoplastic, Antimetabolite

## Comment
Treatment of advanced solid tumors (colorectal cancer)
Product (mixture): D10526<JP/US>

## Cross-references
CAS: 183204-72-0
PubChem: 172232560
